Welcome to the Family: Identification of the NAD+ Transporter of Animal Mitochondria as Member of the Solute Carrier Family SLC25
Welcome to the Family: Identification of the NAD+ Transporter of Animal Mitochondria as Member of the Solute Carrier Family SLC25. Mathias Ziegler, et al. Biomolecules. 2021 Jun;11(6):880. PMC8231866, F1

Compartmentalisation of NAD+ biosynthesis and salvage pathway in human cells. The figure shows the compartmentalisation of NAD+synthesis, consumption, and salvage. The three different isoforms of NMNAT show distinct subcellular localisations with NMNAT1 primarily localized to the nucleus, NMNAT2 localized to the Golgi apparatus, and NMNAT3 in the mitochondria. The peroxisomal and mitochondrial SLC transporters are highlighted in green. (Abbrev.: Nam: nicotinamide; NMN: nicotinamide mononucleotide; NMNAT1/2/3: NMN adenylyltransferase 1/2/3; SIRT: sirtuin; PARP: poly-ADP-ribosyl polymerase; NAMPT: Nam phosphoribosyltransferase).

Candidate Homo sapiens genes, from OCR of the figure and alias matching: NMNAT1, SIRT7, SIRT1, SIRT6, PARP1, PARP3, PARP2, NAMPT, NMNAT2, SLC25A17, SIRT2, SLC25A51, NMNAT3, SIRT3, SIRT4, SIRT5
